ANKRD37 (Homo sapiens): relations recorded in Comparative Toxicogenomics Database
Gene-to-gene relations here were derived automatically, often by joining two papers through a shared chemical. They need not mean that one gene acts on the other.

ANKRD37 has its expression controlled by INS [PMID 28628672]; NOG [PMID 27188386].
ANKRD37 is affected by (-)-demecolcine [PMID 23649840]; 1,10-phenanthroline [PMID 19502547]; 1-chloro-2,4-dinitrobenzene [PMID 25236440]; 17beta-estradiol [PMID 21632981]; 17beta-hydroxy-5alpha-androstan-3-one [PMID 29581250]; 2-palmitoylglycerol [PMID 37199045]; 3-isobutyl-1-methyl-7H-xanthine [PMID 28628672]; Arsenic [PMID 32525701]; BKM120 [PMID 36139627]; CGP 52608 [PMID 28238834]; Copper [PMID 20971185]; Lactic Acid [PMID 30851411]; N(alpha)-methyl-L-tryptophan [PMID 31054353]; Rosiglitazone [PMID 20847119]; S-(1,2-dichlorovinyl)-L-cysteine [PMID 33725128, 35811015]; Silver [PMID 26014281]; Vincristine [PMID 23649840]; Zinc deficiency [PMID 18593933]; arsenite(3-) [PMID 23974009]; atrazine [PMID 22378314]; benzo[a]pyrene [PMID 27901495]; benzo[a]pyrene diol epoxide I [PMID 19150397]; bisphenol A [PMID 30903817]; calcitriol [PMID 21592394]; clothianidin [PMID 31626844].
ANKRD37 is affected by cobalt dichloride [PMID 19502547, 22202117, 23814049, 24386269]; cobalt(2+) sulfate [PMID 19502547]; coumarin 460 [PMID 19502547]; crotonaldehyde [PMID 20471460]; curcumin [PMID 17198877]; cyclosporin A [PMID 19770486, 20106945, 21632981, 25562108, 27989131]; deoxynivalenol [PMID 31863870]; dexamethasone [PMID 28628672]; dioxygen [PMID 19502547, 20042640, 20880076, 24236059, 24403227, 26516004]; diphenylcyclopropenone [PMID 25236440]; dorsomorphin [PMID 27188386]; entinostat [PMID 26272509, 27188386]; ethyl methanesulfonate [PMID 23649840]; formaldehyde [PMID 20655997, 23416264, 23649840]; indometacin [PMID 28628672]; iron molecular entity [PMID 28483490]; leflunomide [PMID 28988120]; lipopolysaccharide [PMID 35811015]; methyl methanesulfonate [PMID 23649840]; methylmercury chloride [PMID 20864626, 23179753, 27188386]; mono(2-ethylhexyl) phthalate [PMID 36695872]; nickel dichloride [PMID 21455298]; p-chloromercuribenzoic acid [PMID 27188386]; paracetamol [PMID 21420995]; pioglitazone [PMID 20847119].
ANKRD37 is affected by quercetin [PMID 21632981]; quinolin-8-ol [PMID 21632981]; resorcinol [PMID 22623647]; rotenone [PMID 29955902]; silicon dioxide [PMID 25895662]; sotorasib [PMID 36139627]; sunitinib [PMID 31533062]; tert-butyl hydroperoxide [PMID 20847119]; testosterone [PMID 21592394]; thimerosal [PMID 27188386]; trametinib [PMID 36139627]; troglitazone [PMID 20847119]; valproic acid [PMID 23179753, 27188386, 28001369, 29427782]; vorinostat [PMID 27188386]; zinc dichloride [PMID 22202117].
ANKRD37 is in a complex with RORA.